UDP-glucose--hexose-1-phosphate uridylyltransferase
Rhea reaction RHEA:13989

Enzyme classification: EC 2.7.7.12, UDP-glucose--hexose-1-phosphate uridylyltransferase
Equation: alpha-D-galactose 1-phosphate + UDP-alpha-D-glucose = alpha-D-glucose 1-phosphate + UDP-alpha-D-galactose
Left side:
- alpha-D-galactose 1-phosphate [α-D-galactose 1-phosphate(2−)]: CHEBI:58336; formula C6H11O9P, charge -2; SMILES O=P([O-])([O-])O[C@H]1O[C@H](CO)[C@H](O)[C@H](O)[C@H]1O
- UDP-alpha-D-glucose [UDP-α-D-glucose(2−)]: CHEBI:58885; formula C15H22N2O17P2, charge -2; SMILES O=c1ccn([C@@H]2O[C@H](COP(=O)([O-])OP(=O)([O-])O[C@H]3O[C@H](CO)[C@@H](O)[C@H](O)[C@H]3O)[C@@H](O)[C@H]2O)c(=O)[nH]1
Right side:
- alpha-D-glucose 1-phosphate [α-D-glucose 1-phosphate(2−)]: CHEBI:58601; formula C6H11O9P, charge -2; SMILES O=P([O-])([O-])O[C@H]1O[C@H](CO)[C@@H](O)[C@H](O)[C@H]1O
- UDP-alpha-D-galactose [UDP-α-D-galactose(2−)]: CHEBI:66914; formula C15H22N2O17P2, charge -2; SMILES O=c1ccn([C@@H]2O[C@H](COP(=O)([O-])OP(=O)([O-])O[C@H]3O[C@H](CO)[C@H](O)[C@H](O)[C@H]3O)[C@@H](O)[C@H]2O)c(=O)[nH]1
Reaction SMILES (left to right): O=P([O-])([O-])O[C@H]1O[C@H](CO)[C@H](O)[C@H](O)[C@H]1O.O=C1C=CN([C@@H]2O[C@H](COP(=O)([O-])OP(=O)([O-])O[C@H]3O[C@H](CO)[C@@H](O)[C@H](O)[C@H]3O)[C@@H](O)[C@H]2O)C(=O)N1>>O=P([O-])([O-])O[C@H]1O[C@H](CO)[C@@H](O)[C@H](O)[C@H]1O.O=C1C=CN([C@@H]2O[C@H](COP(=O)([O-])OP(=O)([O-])O[C@H]3O[C@H](CO)[C@H](O)[C@H](O)[C@H]3O)[C@@H](O)[C@H]2O)C(=O)N1
Status: approved, chemically balanced.
Gene Ontology function: GO:0008108 UDP-glucose:hexose-1-phosphate uridylyltransferase activity
Cross-references: Reactome R-HSA-70361.5; EcoCyc GALACTURIDYLYLTRANS-RXN; MetaCyc GALACTURIDYLYLTRANS-RXN; KEGG R00955

Enzymes curated in Swiss-Prot (54 proteins, 52 organisms):
- Bifidobacterium longum subsp. longum (strain ATCC 15707 / DSM 20219 / JCM 1217 / NCTC 11818 / E194b): galT, Galactose-1-phosphate uridylyltransferase (E8MF11; experimental; PMID:17720833)
- Escherichia coli (strain K12): galT, Galactose-1-phosphate uridylyltransferase (P09148; experimental; PMID:10529216, PMID:10820011, PMID:321007)
- Homo sapiens (Human): GALT, Galactose-1-phosphate uridylyltransferase (P07902; experimental; PMID:22461411, PMID:27005423)
- Bacillus subtilis (strain 168): galT, Galactose-1-phosphate uridylyltransferase (P39575)
- Butyrivibrio fibrisolvens: galT, Galactose-1-phosphate uridylyltransferase (P45981)
- Caenorhabditis elegans: ZK1058.3, Probable galactose-1-phosphate uridylyltransferase (Q27536; by similarity)
- Caldanaerobacter subterraneus subsp. tengcongensis (strain DSM 15242 / JCM 11007 / NBRC 100824 / MB4) (Thermoanaerobacter tengcongensis): galT, Galactose-1-phosphate uridylyltransferase (Q8R8R6; by sequence model)
- Clostridium acetobutylicum (strain ATCC 824 / DSM 792 / JCM 1419 / IAM 19013 / LMG 5710 / NBRC 13948 / NRRL B-527 / VKM B-1787 / 2291 / W): galT, Galactose-1-phosphate uridylyltransferase (Q97EZ4; by sequence model)
- Clostridium perfringens (strain 13 / Type A): galT, Galactose-1-phosphate uridylyltransferase (Q8XKP8; by sequence model)
- Clostridium perfringens (strain ATCC 13124 / DSM 756 / JCM 1290 / NCIMB 6125 / NCTC 8237 / Type A): galT, Galactose-1-phosphate uridylyltransferase (Q0TQU4; by sequence model)
- Clostridium perfringens (strain SM101 / Type A): galT, Galactose-1-phosphate uridylyltransferase (Q0ST91; by sequence model)
- Cryptococcus deneoformans (strain B-3501A) (Cryptococcus neoformans var. neoformans serotype D): GAL7, Galactose-1-phosphate uridylyltransferase (P0CN77; by similarity)
- Cryptococcus deneoformans (strain JEC21 / ATCC MYA-565) (Cryptococcus neoformans var. neoformans serotype D): GAL7, Galactose-1-phosphate uridylyltransferase (P0CN76; by similarity)
- Drosophila melanogaster (Fruit fly): Galt, Probable galactose-1-phosphate uridylyltransferase (Q9VMA2; by similarity)
- Enterococcus faecalis (strain ATCC 700802 / V583): galT, Galactose-1-phosphate uridylyltransferase (Q836N8; by sequence model)
- Fusobacterium nucleatum subsp. nucleatum (strain ATCC 25586 / DSM 15643 / BCRC 10681 / CIP 101130 / JCM 8532 / KCTC 2640 / LMG 13131 / VPI 4355): galT, Galactose-1-phosphate uridylyltransferase (Q8RHC9; by sequence model)
- Haemophilus influenzae (strain ATCC 51907 / DSM 11121 / KW20 / Rd): galT, Galactose-1-phosphate uridylyltransferase (P31764; by similarity)
- Halalkalibacterium halodurans (strain ATCC BAA-125 / DSM 18197 / FERM 7344 / JCM 9153 / C-125) (Bacillus halodurans): galT, Galactose-1-phosphate uridylyltransferase (Q9KDV2)
- Kluyveromyces lactis (strain ATCC 8585 / CBS 2359 / DSM 70799 / NBRC 1267 / NRRL Y-1140 / WM37) (Yeast) (Candida sphaerica): GAL7, Galactose-1-phosphate uridylyltransferase (P09580; by similarity)
- Lacticaseibacillus casei (Lactobacillus casei): galT, Galactose-1-phosphate uridylyltransferase (O84904; by sequence model)
- Lacticaseibacillus casei (strain BL23) (Lactobacillus casei): galT, Galactose-1-phosphate uridylyltransferase (B3W7I7; by sequence model)
- Lacticaseibacillus paracasei (strain ATCC 334 / BCRC 17002 / CCUG 31169 / CIP 107868 / KCTC 3260 / NRRL B-441) (Lactobacillus paracasei): galT, Galactose-1-phosphate uridylyltransferase (Q03BB6; by sequence model)
- Lactiplantibacillus plantarum (strain ATCC BAA-793 / NCIMB 8826 / WCFS1) (Lactobacillus plantarum): galT, Galactose-1-phosphate uridylyltransferase (Q88SF0; by sequence model)
- Lactobacillus helveticus (Lactobacillus suntoryeus): galT, Galactose-1-phosphate uridylyltransferase (Q00054)
- Lactococcus lactis subsp. cremoris (strain MG1363): galT, Galactose-1-phosphate uridylyltransferase (Q9S6S3; by sequence model)
- Lactococcus lactis subsp. cremoris (strain SK11): galT, Galactose-1-phosphate uridylyltransferase (Q02WH3; by sequence model)
- Lactococcus lactis subsp. lactis (strain IL1403) (Streptococcus lactis): galT, Galactose-1-phosphate uridylyltransferase (Q9CE63)
- Latilactobacillus sakei subsp. sakei (strain 23K) (Lactobacillus sakei subsp. sakei): galT, Galactose-1-phosphate uridylyltransferase (Q93MM1; by sequence model)
- Ligilactobacillus salivarius (strain UCC118) (Lactobacillus salivarius): galT, Galactose-1-phosphate uridylyltransferase (Q1WUZ2; by sequence model)
- Mus musculus (Mouse): Galt, Galactose-1-phosphate uridylyltransferase (Q03249; by similarity)
- Neurospora crassa (strain ATCC 24698 / 74-OR23-1A / CBS 708.71 / DSM 1257 / FGSC 987): gal-7, Galactose-1-phosphate uridylyltransferase (Q7RYE7; by similarity)
- Pediococcus pentosaceus (strain ATCC 25745 / CCUG 21536 / LMG 10740 / 183-1w): galT, Galactose-1-phosphate uridylyltransferase (Q03HL3; by sequence model)
- Rattus norvegicus (Rat): Galt, Galactose-1-phosphate uridylyltransferase (P43424; by similarity)
- Saccharomyces cerevisiae (strain ATCC 204508 / S288c) (Baker's yeast): GAL7, Galactose-1-phosphate uridylyltransferase (P08431; by similarity)
- Salmonella typhimurium (strain LT2 / SGSC1412 / ATCC 700720): galT, Galactose-1-phosphate uridylyltransferase (P22714; by similarity)
- Schizosaccharomyces pombe (strain 972 / ATCC 24843) (Fission yeast): gal7, Galactose-1-phosphate uridylyltransferase (Q9HDU5; by similarity)
- Staphylococcus carnosus (strain TM300): galT, Galactose-1-phosphate uridylyltransferase (Q9RGR9; by sequence model)
- Staphylococcus saprophyticus subsp. saprophyticus (strain ATCC 15305 / DSM 20229 / NCIMB 8711 / NCTC 7292 / S-41): galT, Galactose-1-phosphate uridylyltransferase (Q49ZK0; by sequence model)
- Streptococcus mutans serotype c (strain ATCC 700610 / UA159): galT, Galactose-1-phosphate uridylyltransferase (P96994)
- Streptococcus pneumoniae (strain ATCC BAA-255 / R6): galT2, Galactose-1-phosphate uridylyltransferase 2 (Q8DNK8); galT1, Galactose-1-phosphate uridylyltransferase 1 (Q8DNL8)
- Streptococcus pneumoniae (strain CGSP14): galT, Galactose-1-phosphate uridylyltransferase (B2ISV1; by sequence model)
- Streptococcus pneumoniae (strain Hungary19A-6): galT, Galactose-1-phosphate uridylyltransferase (B1I863; by sequence model)
- Streptococcus pneumoniae (strain P1031): galT, Galactose-1-phosphate uridylyltransferase (C1CMG3; by sequence model)
- Streptococcus pneumoniae serotype 19F (strain G54): galT, Galactose-1-phosphate uridylyltransferase (B5E1W4; by sequence model)
- Streptococcus pneumoniae serotype 4 (strain ATCC BAA-334 / TIGR4): galT2, Galactose-1-phosphate uridylyltransferase 2 (Q97NZ7); galT1, Galactose-1-phosphate uridylyltransferase 1 (Q97P15)
- Streptococcus salivarius: galT, Galactose-1-phosphate uridylyltransferase (Q8VS92; by sequence model)
- Streptococcus thermophilus: galT, Galactose-1-phosphate uridylyltransferase (Q9ZB09)
- Streptococcus thermophilus (strain ATCC BAA-250 / LMG 18311): galT, Galactose-1-phosphate uridylyltransferase (Q5M3K1; by sequence model)
- Streptococcus thermophilus (strain CNRZ 1066): galT, Galactose-1-phosphate uridylyltransferase (Q5LYY8; by sequence model)
- Streptomyces lividans: galT, Galactose-1-phosphate uridylyltransferase (P13212; by similarity)
- Thermotoga maritima (strain ATCC 43589 / DSM 3109 / JCM 10099 / NBRC 100826 / MSB8): galT, Galactose-1-phosphate uridylyltransferase (O33836)
- Trichoderma reesei (Filamentous fungus) (Hypocrea jecorina): gal7, Galactose-1-phosphate uridylyltransferase (Q96UI1; by similarity)

Literature: PMID:10820011, PMID:27005423, PMID:13111247, PMID:10529216, PMID:14412847, PMID:17720833, PMID:321007, PMID:5338129
